alpha-meroacyl-3-ACP-2-cyclopropane-rings (cpd16907) in ModelSEED biochemistry

formula C64H121N2O8PRS, charge -1, mass 1109.0

Formed in:
- S-Adenosyl-L-methionine + cis-21-cis-37--C52oyl-ACP <=> S-Adenosyl-homocysteine + H+ + alpha-meroacyl-3-ACP-2-cyclopropane-rings (rxn13442)
Consumed in:
- AMP + 2 H+ + alpha-meroacyl-3-ACP-2-cyclopropane-rings <=> ACP + alpha-meroacyl-3-AMP (rxn13464)